THAP domain-containing protein 5/8
KEGG ortholog K23206
Symbol: THAP5_8

[Functional classification]
KEGG Orthology (KO) > Brite Hierarchies > Protein families: genetic information processing > Transcription factors
KEGG Orthology (KO) > Brite Hierarchies > Protein families: genetic information processing > Chromosome and associated proteins
Transcription factors > Eukaryotic type > Zinc finger > Cys2CysHis zinc factors
Chromosome and associated proteins > Eukaryotic type > Gene silencing > Transposable elements

[Genes in model organisms]
Homo sapiens (human): THAP5, THAP8

[References]
Balakrishnan MP et al. THAP5 is a human cardiac-specific inhibitor of cell cycle that is cleaved by the proapoptotic Omi/HtrA2 protease during cell death. Am J Physiol Heart Circ Physiol 297:H643-53 (2009) PMID:19502560
Roussigne M et al. The THAP domain: a novel protein motif with similarity to the DNA-binding domain of P element transposase. Trends Biochem Sci 28:66-9 (2003) PMID:12575992
